Organism: Bacillus subtilis 168
Source: SubtiWiki

Genes in order:
1. pxpA (BSU_04050): subunit of 5-oxoprolinase
2. ycsG (BSU_04060): unknown
3. ycsI (BSU_04070): unknown
4. pxpB (BSU_04080): subunit of 5-oxoprolinase, inhibitor of KinA
5. pxpC (BSU_04090): subunit of 5-oxoprolinase, antagonist of KipI
6. kipR (BSU_04100): transcriptional regulator
7. lipC (BSU_04110): spore coat phospholipase B

Repressed by: kipR
Activated by: tnrA

Operon: pxpA to lipC operon
